APLNR-NTSR1 complex
Homo sapiens, CORUM

Heterodimerization of apelin receptor (APJ) and neurotensin receptor 1 (NTSR1) enhances neurotensin or apelin-13 induced cell proliferation. Heterodimerization of NTSR1 and APJ increase intracellular Ca2+ upon agonist stimulation (PMID: 25164432).

Synonyms: APJ-NTSR1 complex
Functions: G protein-coupled receptor signaling pathway; cell population proliferation; G protein-coupled neurotensin receptor activity; calcium ion homeostasis; apelin receptor signaling pathway
Cell line: HEK293 cells
Purification: bioluminescence resonance energy transfer; coimmunoprecipitation; fluorescent resonance energy transfer
Reference: PMID 25164432

Subunits (2):
- APLNR (apelin receptor): Apelin receptor
- NTSR1 (neurotensin receptor 1): Neurotensin receptor type 1
